# Ppard
Organism: Mus musculus
Protein name: Peroxisome proliferator-activated receptor delta

Ligands in cell-cell communication lists:
1. DHEAS (made or released through Sult1a1): listed by CellChatDB v2; DHEAS signalling; non-protein signaling
2. DHEAS (made or released through Sult1e1): listed by CellChatDB v2; DHEAS signalling; non-protein signaling
3. DHEAS (made or released through Sult2a1): listed by CellChatDB v2; DHEAS signalling; non-protein signaling
4. Dehydroepiandrosterone sulfate: listed by MEBOCOST; metabolite receptor